# SLC24A2
Type: protein
Organism: Homo sapiens
Identifier: Q9UI40
Protein name: Sodium/potassium/calcium exchanger 2

Curated causal relations that act on it:
1. SRC_kinase_family (protein family: LCK, FYN, YES1, LYN, HCK, FGR, SRC, FRK, BLK) up-regulates the quantity of SLC24A2 by phosphorylation at Tyr364 (LAEELGSyGKLKYYD).
  Evidence (PMID 23431067; Homo sapiens, neuron): Src family kinase-mediated Tyr-365 phosphorylation of NCKX2 regulates its surface expression. PP2 facilitated the endocytosis of NCKX2 in both the somatodendritic and axonal compartments, suggesting that tyrosine phosphorylation of NCKX2 by SFK negatively regulates its endocytosis. Supporting this idea, activation of SFK enhanced the NCKX activity in the proximal dendrites of dentate granule cells (GCs). These results suggest that endocytosis of somatodendritic NCKX2 is regulated by SFK-dependent phosphorylation of Tyr-365.
2. AP2M1 (AP-2 complex subunit mu) down-regulates the quantity of SLC24A2 by binding; target in AP-2 complex.
  Evidence (PMID 23431067; Homo sapiens, neuron): we report that the first tyrosine motif of NCKX2 interacts with AP2M1 and that the interaction is required for endocytosis of NCKX2 from the dendritic surface. Furthermore, we show that a Src family kinase (SFK) modulates the endocytosis of NCKX2 by tyrosine-phosphorylation of the AP-2 recognition motif in NCKX2.